Ortholog: aspartate kinase
KEGG ortholog K00928
Symbol: lysC
EC: 2.7.2.4

Reactions catalysed
- ATP + L-Aspartate <=> ADP + 4-Phospho-L-aspartate (R00480)

Pathways
- Glycine, serine and threonine metabolism (map00260)
- Monobactam biosynthesis (map00261)
- Cysteine and methionine metabolism (map00270)
- Lysine biosynthesis (map00300)
- Metabolic pathways (map01100)
- Biosynthesis of secondary metabolites (map01110)
- Microbial metabolism in diverse environments (map01120)
- 2-Oxocarboxylic acid metabolism (map01210)
- Biosynthesis of amino acids (map01230)

Modules
- Lysine biosynthesis, succinyl-DAP pathway, aspartate => lysine (M00016)
- Methionine biosynthesis, aspartate => homoserine => methionine (M00017)
- Threonine biosynthesis, aspartate => homoserine => threonine (M00018)
- Ectoine biosynthesis, aspartate => ectoine (M00033)
- Lysine biosynthesis, acetyl-DAP pathway, aspartate => lysine (M00525)
- Lysine biosynthesis, DAP dehydrogenase pathway, aspartate => lysine (M00526)
- Lysine biosynthesis, DAP aminotransferase pathway, aspartate => lysine (M00527)

Functional classification
- Enzymes > 2. Transferases > 2.7  Transferring phosphorus-containing groups > 2.7.2  Phosphotransferases with a carboxy group as acceptor > 2.7.2.4  aspartate kinase

Genes in model organisms
- Saccharomyces cerevisiae (budding yeast): HOM3
- Arabidopsis thaliana (thale cress): AK3, AK-LYS1, CARAB-AK-LYS
- Escherichia coli K-12 MG1655: lysC
- Bacillus subtilis subsp. subtilis 168: yclM, dapG, lysC
- Schizosaccharomyces pombe (fission yeast): hom3
- Oryza sativa japonica (Japanese rice): 4326958, 4334794, 4342980
- Mycobacterium tuberculosis H37Rv: ask
- Pseudomonas aeruginosa PAO1: lysC
- Synechocystis sp. PCC 6803: lysC

Cross-references
- COG: COG0527
- GO: 0004072

References
- Yoshioka Y et al. Identification of a monofunctional aspartate kinase gene of Arabidopsis thaliana with spatially and temporally regulated expression. Genes Genet Syst 76:189-98 (2001) doi:10.1266/ggs.76.189
- Chen NY et al. Nucleotide sequence of the overlapping genes for the subunits of Bacillus subtilis aspartokinase II and their control regions. J Biol Chem 262:8787-98 (1987) PMID:3036830
